1,6-anhydro-N-acetylmuramate degradation in Salmonella paratyphi B (strain ATCC BAA-1250 / SPB7)

Class: Amino-sugar metabolism

Member: Anhydro-N-acetylmuramic acid kinase, gene anmK (SPAB_01875), UniProt A9N037, EC 2.7.1.170
  1,6-anhydro-N-acetyl-beta-muramate + ATP + H2O = N-acetyl-D-muramate 6-phosphate + ADP + H(+) [RHEA:24952]
  Evidence for the pathway: by sequence model
Member: N-acetylmuramic acid 6-phosphate etherase, gene murQ (SPAB_00355), UniProt A9N1U1, EC 4.2.1.126
  N-acetyl-D-muramate 6-phosphate + H2O = N-acetyl-D-glucosamine 6-phosphate + (R)-lactate [RHEA:26410]
  Function: Specifically catalyzes the cleavage of the D-lactyl ether substituent of MurNAc 6-phosphate, producing GlcNAc 6-phosphate and D-lactate. Together with AnmK, is also required for the utilization of anhydro-N-acetylmuramic acid (anhMurNAc) either imported from the medium or derived from its own cell wall murein, and thus plays a role in cell wall recycling.
  Evidence for the pathway: by sequence model
